Organism: Delftia acidovorans (strain DSM 14801 / SPH-1)

Member: Glycerol-3-phosphate dehydrogenase [NAD(P)+], gene gpsA (Daci_1817), UniProt A9BUZ7, EC 1.1.1.94
  dihydroxyacetone phosphate + NADH + H(+) => sn-glycerol 3-phosphate + NAD(+) [RHEA:11092]
  dihydroxyacetone phosphate + NADPH + H(+) => sn-glycerol 3-phosphate + NADP(+) [RHEA:11096]
  Location: Cytoplasm
  Evidence for the pathway: by sequence model

Pathway: glycerophospholipid metabolism (membrane lipid metabolism) in Delftia acidovorans (strain DSM 14801 / SPH-1).
